A KEGG ortholog group

Functional classification
  KEGG Orthology (KO) > Brite Hierarchies > Protein families: metabolism > Cytochrome P450
  Cytochrome P450 > Cytochrome P450, animal type > CYP31 family

This ortholog is cytochrome P450 family 31 subfamily A.
KEGG ortholog K17953
Symbol: CYP31A
EC: 1.14.-.-

Genes in model organisms
  Caenorhabditis elegans (nematode): cyp-31A2, cyp-31A3, cyp-31A5

References
  Benenati G et al. Two cytochrome P450s in Caenorhabditis elegans are essential for the organization of eggshell, correct execution of meiosis and the polarization of embryo. Mech Dev 126:382-93 (2009) PMID:19368796 [CYP31A2 CYP31A3]
